Dscaml1 (MGI:MGI:2150309)
Organism: Mus musculus
Type: Gene Ontology causal activity model

Annotated activities:
- Dscaml1 acts causally upstream of or within homophilic cell-cell adhesion [sequence orthology: PMID 11453658]
- Dscaml1 acts causally upstream of or within calcium-independent cell-cell adhesion [sequence orthology: PMID 11453658]
Other statements:
- Dscaml1 (located in plasma membrane) [sequence orthology: PMID 11453658]